Reaction: 2 H(+) + 2 NADPH + a 4-H-anthocyanidin with a 3-hydroxy group = 2 NADP(+) + 2S-3S-Flavan-3-ols
Mass and charge balanced.

The same reaction in each source database:
- ModelSEED: 2 NADP + 2S-3S-Flavan-3-ols = 2 NADPH + 2 H+ + 3-OH-Anthocyanidins

Names: anthocyanidin reductase [(2S)-flavan-3-ol-forming]
EC numbers: 1.3.1.112 (anthocyanidin reductase [(2S)-flavan-3-ol-forming])
Source identifiers: ModelSEED rxn40568
MetaNetX MNXR183548
